Curated chemical-gene interactions, Comparative Toxicogenomics Database
Organism: Echinometra lucunter

Effects on cell and tissue processes:
- the compound results in decreased positive regulation of embryonic development, in Embryo, Nonmammalian (PMID 26616279)

Compound: Vinblastine (MeSH D014747)
